# FRMPD1
Organism: Homo sapiens
Identifier: Q5SYB0
Protein name: FERM and PDZ domain-containing protein 1

Regulation collected from pathway and interaction resources:
AR (Androgen receptor) regulates transcription of FRMPD1 [HTRIdb; PMID 20610535]

Intercellular roles and location: intracellular, intracellular intercellular related, plasma membrane